Relations of Homo sapiens 12-oxo-10,11-dihydro-20-COOH-LTB4 in Recon X, through Pathway Commons
The pairs below are inferred automatically from reactions and complexes. Any citations are for those, not for the pair itself.

12-oxo-10,11-dihydro-20-COOH-LTB4 is produced from 12-Oxo-20-carboxy-leukotriene B4 [PMID 8244977, 9862787].
12-oxo-10,11-dihydro-20-COOH-LTB4 is used to produce 12-Oxo-20-carboxy-leukotriene B4 [PMID 8244977, 9862787].